MNXR173607: L-glutamate:4-aminobutyryl-[acp] ligase (ADP-forming)

Reaction: ATP + L-glutamate + 4-Aminobutyryl-[acp] = ADP + gamma-L-Glutamyl-4-aminobutyryl-ACP + phosphate
Not balanced or not checked.
EC numbers: 6.2.1.-

The same reaction in each source database:
- ModelSEED rxn15860 (L-glutamate:4-aminobutyryl-[acp] ligase (ADP-forming); R08906): ATP + L-Glutamate + GABA-ACP = ADP + Phosphate + gamma-L-Glutamyl-4-aminobutyryl-ACP
